enabled by MTQ2 Scer
GO-CAM causal activity model. Organism: Saccharomyces cerevisiae S288C.

Activities:
1. S-adenosylmethionine-dependent methyltransferase activity, enabled by MTQ2 [mutant phenotype: PMID 33166396]
   occurs in: large ribosomal subunit [PMID 33166396]
   part of: ribosomal large subunit biogenesis [PMID 33166396]

Gene products: MTQ2